MNXR180220: TR_met79_c_x

Reaction: (S)-5-hydroxyisourate [side 1] = (S)-5-hydroxyisourate [side 2]
Mass and charge balanced. Transport between compartments.
Compounds:
- (S)-5-hydroxyisourate (MNXM1137; metacycM:5-HYDROXYISOURATE), C5H4N4O4, charge 0, SMILES O=C1N=C2NC(=O)N[C@@]2(O)C(=O)N1

The same reaction in each source database:
- ModelSEED rxn32811 (TR_met79_c_x): 5-Hydroxyisourate [inside] = 5-Hydroxyisourate [outside]
- ModelSEED rxn32812 (TR_met79_c_v): 5-Hydroxyisourate [inside] = 5-Hydroxyisourate [outside]
